MKT 077
organism not stated, Comparative Toxicogenomics Database, MeSH C097880

MKT 077 binds to protein:
- HSPA9 (PMID 22155302)
